SLITRK1 (Homo sapiens): relations recorded in Comparative Toxicogenomics Database
Gene-to-gene relations here were derived automatically, often by joining two papers through a shared chemical. They need not mean that one gene acts on the other.

SLITRK1 has its expression controlled by NOG [PMID 27188386].
SLITRK1 is affected by CGP 52608 [PMID 28238834]; N-methyl-4-phenylpyridinium [PMID 24810058]; S-(1,2-dichlorovinyl)-L-cysteine [PMID 33725128]; acrylamide [PMID 32763439]; aflatoxin B1 [PMID 27153756]; all-trans-retinoic acid [PMID 21934132]; atrazine [PMID 22378314]; benzo[a]pyrene [PMID 27901495]; bisphenol A [PMID 25181051, 29275510, 31601247, 32156529]; carbamazepine [PMID 25979313]; deguelin [PMID 33512557]; dorsomorphin [PMID 27188386]; entinostat [PMID 27188386]; mercury dibromide [PMID 26272509]; methylmercury chloride [PMID 28001369]; p-chloromercuribenzoic acid [PMID 26272509, 27188386]; paracetamol [PMID 26690555]; phenylmercury acetate [PMID 27188386]; pyrimidifen [PMID 33512557]; rotenone [PMID 29955902, 33512557]; trichostatin A [PMID 24935251, 26705709]; valproic acid [PMID 23179753, 24383497, 25979313, 28001369]; vorinostat [PMID 27188386].
SLITRK1 is in a complex with RORA.